Signalling family: LCK signalling
Organism: Homo sapiens
Source: CellChatDB v2

Ligand -> receptor pairs (+ joins subunits):
LCK -> CD8A+CD8B (cell-cell contact; PMID 25427562)

Ligand-side genes: LCK (Tyrosine-protein kinase Lck)
Receptor genes: CD8A (T-cell surface glycoprotein CD8 alpha chain); CD8B (T-cell surface glycoprotein CD8 beta chain)